# 11-Dehydrocorticosterone <=> 21-Hydroxy-5beta-pregnane-3,11,20-trione
KEGG reaction R08994

Equation:
11-Dehydrocorticosterone <=> 21-Hydroxy-5beta-pregnane-3,11,20-trione

Compounds:
* 21-Hydroxy-5beta-pregnane-3,11,20-trione (C05477, C21H30O4)
* 11-Dehydrocorticosterone (C05490, C21H28O4)

Substrate-product pairs:
* 21-Hydroxy-5beta-pregnane-3,11,20-trione / 11-Dehydrocorticosterone (RC00145)

Pathways:
* Steroid hormone biosynthesis (map00140)

Comment:
* incomplete reaction (unidentified donor)
